IMP biosynthesis via de novo pathway in Lysinibacillus sphaericus (strain C3-41)

Class: Purine metabolism

Sub-pathway: 5-amino-1-(5-phospho-D-ribosyl)imidazole from N(2)-formyl-N(1)-(5-phospho-D-ribosyl)glycinamide
Step 1 of 2: Phosphoribosylformylglycinamidine synthase subunit PurQ, gene purQ (Bsph_0213), UniProt B1HTV3, EC 6.3.5.3, 3.5.1.2
  N(2)-formyl-N(1)-(5-phospho-beta-D-ribosyl)glycinamide + L-glutamine + ATP + H2O = 2-formamido-N(1)-(5-O-phospho-beta-D-ribosyl)acetamidine + L-glutamate + ADP + phosphate + H(+) [RHEA:17129]
  L-glutamine + H2O = L-glutamate + NH4(+) [RHEA:15889]
  Location: Cytoplasm
  Function: Part of the phosphoribosylformylglycinamidine synthase complex involved in the purines biosynthetic pathway. Catalyzes the ATP-dependent conversion of formylglycinamide ribonucleotide (FGAR) and glutamine to yield formylglycinamidine ribonucleotide (FGAM) and glutamate. The FGAM synthase complex is composed of three subunits. PurQ produces an ammonia molecule by converting glutamine to glutamate. PurL transfers the ammonia molecule to FGAR to form FGAM in an ATP-dependent manner. PurS interacts with PurQ and PurL and is thought to assist in the transfer of the ammonia molecule from PurQ to PurL.
  Evidence for the pathway: by sequence model
Step 2 of 2: Phosphoribosylformylglycinamidine cyclo-ligase, gene purM (Bsph_0216), UniProt B1HTV6, EC 6.3.3.1
  2-formamido-N(1)-(5-O-phospho-beta-D-ribosyl)acetamidine + ATP = 5-amino-1-(5-phospho-beta-D-ribosyl)imidazole + ADP + phosphate + H(+) [RHEA:23032]
  Location: Cytoplasm
  Evidence for the pathway: by sequence model

Sub-pathway: 5-amino-1-(5-phospho-D-ribosyl)imidazole-4-carboxamide from 5-amino-1-(5-phospho-D-ribosyl)imidazole-4-carboxylate
Step 1 of 2: Phosphoribosylaminoimidazole-succinocarboxamide synthase, gene purC (Bsph_0211), UniProt B1HTV1, EC 6.3.2.6
  5-amino-1-(5-phospho-D-ribosyl)imidazole-4-carboxylate + L-aspartate + ATP = (2S)-2-[5-amino-1-(5-phospho-beta-D-ribosyl)imidazole-4-carboxamido]succinate + ADP + phosphate + 2 H(+) [RHEA:22628]
  Evidence for the pathway: by sequence model

Sub-pathway: 5-formamido-1-(5-phospho-D-ribosyl)imidazole-4-carboxamide from 5-amino-1-(5-phospho-D-ribosyl)imidazole-4-carboxamide (10-formyl THF route)
Step 1 of 1: Bifunctional purine biosynthesis protein PurH, gene purH (Bsph_0218), UniProt B1HTV8, EC 2.1.2.3, 3.5.4.10
  (6R)-10-formyltetrahydrofolate + 5-amino-1-(5-phospho-beta-D-ribosyl)imidazole-4-carboxamide = 5-formamido-1-(5-phospho-D-ribosyl)imidazole-4-carboxamide + (6S)-5,6,7,8-tetrahydrofolate [RHEA:22192]
  IMP + H2O = 5-formamido-1-(5-phospho-D-ribosyl)imidazole-4-carboxamide [RHEA:18445]
  Evidence for the pathway: by sequence model

Sub-pathway: IMP from 5-formamido-1-(5-phospho-D-ribosyl)imidazole-4-carboxamide
Step 1 of 1: Bifunctional purine biosynthesis protein PurH, gene purH (Bsph_0218), UniProt B1HTV8, EC 2.1.2.3, 3.5.4.10
  (6R)-10-formyltetrahydrofolate + 5-amino-1-(5-phospho-beta-D-ribosyl)imidazole-4-carboxamide = 5-formamido-1-(5-phospho-D-ribosyl)imidazole-4-carboxamide + (6S)-5,6,7,8-tetrahydrofolate [RHEA:22192]
  IMP + H2O = 5-formamido-1-(5-phospho-D-ribosyl)imidazole-4-carboxamide [RHEA:18445]
  Evidence for the pathway: by sequence model
